A compound

Properties:
- Sequence: Asp Ala Glu Phe Arg His Asp Ser Gly Tyr Glu Val His His Gln Lys Leu Val Phe Phe Ala Glu Asp Val Gly Ser Asn Lys Gly Ala Ile Ile Gly Leu Met Val Gly Gly Val Val Ile Ala
- Type: Peptide
- Organism: Homo sapiens

Pathways:
- Alzheimer disease (map05010)
- Pathways of neurodegeneration - multiple diseases (map05022)

Networks:
- Alzheimer disease (nt06460)
- Pathways of neurodegeneration (nt06466)
- Unfolded protein response (nt06534)

This compound is Amyloid beta protein 42.
KEGG compound C16515

Cross-references:
- PubChem: 49661775
- ChEBI: 64645 64647
- J-GLOBAL: J2.803.014B
